Automatic matches of the figure's words to Caenorhabditis elegans gene names (unchecked): acy-4, kin-2, ceh-18, inx-22, inx-14, efn-2, vav-1, vab-1

Caption: Gap junctional communication between the oocyte and the surrounding somatic cells regulates oocyte meiotic maturation. (A) High levels of cyclic adenosine 3′, 5′-monophosphate (cAMP) in the oocyte inhibit meiotic maturation in mammals. The inhibitory cAMP is produced by the oocyte itself via the activation of the GPR3/Gs/adenylyl cyclase pathway. Guanosine 3′, 5′-cyclic monophosphate (cGMP) produced by the cumulus somatic cells flows through gap junctions into the oocyte to inhibit PDE3A, the phosphodiesterase responsible for the hydrolysis of cAMP. The oocyte stimulates the expression of natriuretic peptide receptor 2 (NPR2) (red), a guanylyl cyclase, in the cumulus cells. Mural granulosa cells induce the generation of cGMP by secreting the NPR2 ligand, natriuretic peptide precursor type C (NPPC) (green). Binding of luteinizing hormone (LH) to its G protein-coupled receptor (GPCR) (blue) reverses the inhibition of meiotic maturation by decreasing the synthesis of cGMP in the somatic follicular layer and by blocking its diffusion through gap junctions. (B) In C. elegans, the Gαo/ipathway in gonadal sheath cells (blue) leads to the inactivation of adenylate cyclase 4 (ACY-4) and subsequently protein kinase A (PKA) in the absence of sperm. This inhibition is postulated to stabilize gonadal sheath-to-oocyte gap junctions composed of innexin (Inx) proteins (Inx-22 and Inx-14), and thereby allow the influx of a negative regulatory signal into the oocyte, which blocks MAP kinase (MAPK) activation and meiotic maturation. In parallel, the VAB-1/Ephrin Receptor in the oocyte inhibits MAPK and oocyte maturation. Sperm-derived major sperm protein (MSP) antagonizes both the sheath Gαo/i and oocyte VAB-1 signaling pathways, while simultaneously activating the sheath Gαspathway, resulting in MAPK activation and meiotic maturation. It is hypothesized that the Gαspathway destabilizes sheath-oocyte gap junctions. The nuclear POU homeodomain protein is required for proper differentiation of gonadal sheath cells. (B, Adapted from and ; reprinted with express permission from Qing-Yuan Sun and David Greenstein, respectively.)
Paper: Developmental Control of Oocyte Maturation and Egg Activation in Metazoan Models. Jessica R. Von Stetina, et al. Cold Spring Harb Perspect Biol. 2011 Oct;3(10):a005553. PMC3179337, Figure 3
Pathway figure: Gap junctional communication between the oocyte and the surrounding somatic cells regulates oocyte meiotic maturation
